YWHAH (tyrosine 3-monooxygenase/tryptophan 5-monooxygenase activation protein eta)
Homo sapiens, CollecTRI2

Regulator class: candidate transcription cofactor
Content: signed links from curated resources and from text mining of abstracts (ExTRI2); counts in brackets are statements of an increase or a decrease

Activated targets (15):
- AR (androgen receptor): ExTRI2 (3 up, 0 down); PMID 19996220
- FOSL1 (FOS like 1, AP-1 transcription factor subunit): ExTRI2 (3 up, 0 down); PMID 37415737
- IFNB1 (interferon beta 1): ExTRI2 (3 up, 0 down); PMID 30742689
- IGKV5-2 (immunoglobulin kappa variable 5-2): ExTRI2; PMID 32676916
- IL1A (interleukin 1 alpha): ExTRI2; PMID 24751211
- IL6 (interleukin 6): ExTRI2; PMID 24751211
- ING3 (inhibitor of growth family member 3): ExTRI2; PMID 31886514
- ING4 (inhibitor of growth family member 4): ExTRI2; PMID 21310648
- MMP1 (matrix metallopeptidase 1): ExTRI2 (2 up, 0 down); PMID 17611984, 24751211
- PECAM1 (platelet and endothelial cell adhesion molecule 1): ExTRI2; PMID 18342293
- PRDX2 (peroxiredoxin 2): ExTRI2; PMID 18342293
- SNAI1 (snail family transcriptional repressor 1): ExTRI2; PMID 35008549
- SOX9 (SRY-box transcription factor 9): ExTRI2; PMID 37481520
- SRC (SRC proto-oncogene, non-receptor tyrosine kinase): ExTRI2; PMID 32304729
- TNFSF11 (TNF superfamily member 11): ExTRI2; PMID 24751211

Repressed targets (14):
- BGLAP (bone gamma-carboxyglutamate protein): ExTRI2; PMID 38129425
- HIF1A (hypoxia inducible factor 1 subunit alpha): ExTRI2; PMID 35190930
- PDK1 (pyruvate dehydrogenase kinase 1): ExTRI2; PMID 28666999
- RUNX2 (RUNX family transcription factor 2): ExTRI2; PMID 38129425
- VEGFA (vascular endothelial growth factor A): ExTRI2 (0 up, 2 down); PMID 38129425, 35190930
- BMP2 (bone morphogenetic protein 2): ExTRI2 (1 up, 1 down); PMID 38129425
- CASP12 (caspase 12 (gene/pseudogene)): ExTRI2; PMID 20644335
- NR3C1 (nuclear receptor subfamily 3 group C member 1): ExTRI2 (9 up, 2 down); PMID 15790729, 16338219
- DDIT3 (DNA damage inducible transcript 3): ExTRI2; PMID 20644335
- SPP1 (secreted phosphoprotein 1): ExTRI2; PMID 38129425
- HSPA5 (heat shock protein family A (Hsp70) member 5): ExTRI2; PMID 20798500
- LDHA (lactate dehydrogenase A): ExTRI2; PMID 29704241
- TH (tyrosine hydroxylase): ExTRI2; PMID 17900529
- TRAF2 (TNF receptor associated factor 2): ExTRI2; PMID 20798500

Targets with no sign in the literature, given a positive sign by the database's default rules (1):
- CDH1 (cadherin 1): ExTRI2; PMID 33116123
